# PLAGL2 (PLAG1 like zinc finger 2)

Organism: Homo sapiens
Source: OmniPath curated transcription factor targets

Targets, with the resources that list them (4):
- NCF2 (neutrophil cytosolic factor 2): CollecTRI, DoRothEA, ExTRI, GEREDB, TRRUST; PMID 17462995, 20025940
- SFTPC (surfactant protein C): CollecTRI, DoRothEA, ExTRI, GEREDB, SIGNOR, TRRUST; PMID 15361364, 17618602, 18655774, 19574421
- METAP2 (methionyl aminopeptidase 2): CollecTRI, DoRothEA, TRRUST; PMID 17462995
- IGF2 (insulin like growth factor 2): CollecTRI, DoRothEA, TRRUST; PMID 11888928
